MNXR177706: RXN0-5437.c

Reaction: S-adenosyl-L-homocysteine + N6N6-Dimethyladenine-Containing-rRNAs = S-adenosyl-L-methionine + rRNA-Holder
Not balanced or not checked.
Compounds:
- S-adenosyl-L-homocysteine (MNXM1102167; chebi:57856), C14H20N6O5S, charge 0, SMILES NC1=NC=NC2=C1N=CN2[C@@H]1O[C@H](CSCC[C@H]([NH3+])C(=O)[O-])[C@@H](O)[C@H]1O
- N6N6-Dimethyladenine-Containing-rRNAs (MNXM728429; seedM:cpd27637), C12H15N5O10P2*2, charge -2, SMILES [*]OP(=O)([O-])OC[C@H]1O[C@@H](N2C=NC3=C(N(C)C)N=CN=C32)[C@H](O)[C@@H]1OP(=O)([O-])O[*]
- S-adenosyl-L-methionine (MNXM1363767; chebi:59789), C15H23N6O5S, charge 1, SMILES C[S+](CC[C@H]([NH3+])C(=O)[O-])C[C@H]1O[C@@H](N2C=NC3=C2N=CN=C3N)[C@H](O)[C@@H]1O
- rRNA-Holder (MNXM681211; seedM:cpd28537)
EC numbers: 2.1.1.-

The same reaction in each source database:
- ModelSEED rxn26347 (RXN0-5437.c): S-Adenosyl-L-methionine + rRNA-Holder = S-Adenosyl-homocysteine + N6N6-Dimethyladenine-Containing-rRNAs
